Organism: Homo sapiens

Regulation collected from pathway and interaction resources:
1. EZH2 (Histone-lysine N-methyltransferase EZH2) represses transcription of [this gene product] [TransmiR; PMID 24132643, 25890085]
2. HIF1A (Hypoxia-inducible factor 1-alpha) induces transcription of [this gene product] [TransmiR; PMID 24517586, 27783707]
3. EPAS1 (Endothelial PAS domain-containing protein 1) induces transcription of [this gene product] [TransmiR; PMID 24517586]
4. FOXO3 (Forkhead box protein O3) induces transcription of [this gene product] [TransmiR; PMID 23416459]
5. GATA6 (Transcription factor GATA-6) represses transcription of [this gene product] [TransmiR; PMID 25950484]
6. HDAC3 (Histone deacetylase 3) represses transcription of [this gene product] [TransmiR; PMID 26432290]
7. MYC (Myc proto-oncogene protein) represses transcription of [this gene product] [TransmiR; PMID 18066065]
8. NCOR1 (Nuclear receptor corepressor 1) represses transcription of [this gene product] [TransmiR; PMID 26432290]
9. SMAD2 (SMAD family member 2) represses transcription of [this gene product] [TransmiR; PMID 26432290]
10. SMAD3 (SMAD family member 3) represses transcription of [this gene product] [TransmiR; PMID 26432290]

Target: hsa-miR-30d-3p
Identifier: MIMAT0004551